Nedd8: innate immunity interactions
Curated in InnateDB. Organism: Mus musculus.

- Complex of 291 interactors (physical association; G3bp1 rna, Mug1 rna, Sepsecs rna, Kif24 rna, Rtn3 rna, Tmem210 rna, Bpifb5 rna, Bcas1 rna, Mamld1 rna, 4933411K16Rik rna, Mfge8 rna, Tead3 rna, Cope rna, P4htm rna, Dnttip1 rna, Rab11fip2 rna, Dnajc10 rna, Src rna, Fbxo28 rna, Fstl4 rna, Mrpl15 rna, Zc3h10 rna, Mob3b rna, Mt4 rna, Bdkrb1 rna, Hmox1 rna, 6030452D12Rik rna, Ubr3 rna, Ikbke rna, Ctnna1 rna, Dcaf7 rna, Kndc1 rna, Camk1g rna, Dcaf5 rna, Hira rna, Ranbp2 rna, Kpnb1 rna, Mink1 rna, BC025446 rna, 1700019G17Rik rna, Ddx17 rna, Taar9 rna, Pgf rna, Mapk8ip2 rna, Rps2 rna, Slc25a4 rna, Chid1 rna, Slc25a1 rna, Pycrl rna, Tmprss3 rna, Gm6460 rna, Draxin rna, Tnxb rna, Fus rna, Rangap1 rna, Stk17b rna, Gtpbp6 rna, Fgfr4 rna, Miox rna, 2310061C15Rik rna, Tnrc6c rna, Nlrc5 rna, Epn1 rna, Dlst rna, Neu1 rna, Asb13 rna, Rere rna, Luc7l2 rna, Srsf1 rna, Ccnc rna, Ebf4 rna, Chd4 rna, Mknk2 rna, Hadh rna, Scarf2 rna, 2310036O22Rik rna, Acsf2 rna, Cxcr4 rna, Ddi2 rna, Mtch2 rna, Zfp692 rna, Ifngr2 rna, March6 rna, Rundc3a rna, Snhg3 rna, Kpna2 rna, Sox15 rna, BC005537 rna, Hdac10 rna, Pcsk7 rna, Npm3 rna, Pfkl rna, Gabarap rna, Serpina10 rna, Ddx51 rna, Sdk2 rna, Csnk1g2 rna, Pi4ka rna, Rnf115 rna, Sumo3 rna, Gnpat rna, Masp2 rna, Tbrg4 rna, Vamp2 rna, Sdf2l1 rna, Alg9 rna, Cth rna, Parvg rna, Tssk5 rna, Sh3rf1 rna, Zranb2 rna, Sec24c rna, Recql5 rna, Psmd6 rna, Parl rna, Rsl24d1 rna, Rnf5 rna, Mdn1 rna, Rab4b rna, Rexo1 rna, Thumpd3 rna, Atp13a2 rna, Pou2af1 rna, Timm23 rna, Chd3 rna, Tmbim6 rna, Ifrd2 rna, Srsf5 rna, Gnas rna, Smg5 rna, Hnrnpab rna, Mal rna, Pex19 rna, Srpr rna, Rnf4 rna, Olfr1163 rna, Traf2 rna, Bap1 rna, Aspa rna, Shisa5 rna, Acaca rna, Ddx50 rna, Olfr684 rna, Rbx1 rna, Coq6 rna, Dtnb rna, Eif4g1 rna, Morc2a rna, Opn5 rna, Anapc2 rna, Lrrc33 rna, Rabggtb rna, Pdia6 rna, Tcf3 rna, Glt8d1 rna, Wdr61 rna, Inhbb rna, Adnp2 rna, Ilf3 rna, Ubp1 rna, Ranbp3 rna, R3hdm1 rna, Mcm7 rna, Xrn2 rna, Hiat1 rna, Mcm4 rna, Pa2g4 rna, P2rx4 rna, Dand5 rna, Slc29a1 rna, Elovl1 rna, Ccna2 rna, Rbm38 rna, Dtymk rna, Appbp2 rna, ORF61 rna, Mef2d rna, Mkrn1 rna, Tkt rna, Ddx49 rna, Dgkz rna, Amy1 rna, Nat10 rna, Ankzf1 rna, Cabin1 rna, Ptp4a2 rna, Lactb2 rna, Pml rna, Imp3 rna, Polr2d rna, Bst2 rna, Emd rna, 2010204K13Rik rna, D4Wsu53e rna, Lrrc71 rna, Rcl1 rna, Arhgap23 rna, Ahcy rna, Bhlhe40 rna, Cyb5r1 rna, Bag3 rna, Ivns1abp rna, Lphn1 rna, Ak2 rna, Spcs3 rna, Tug1 rna, Nedd8 rna, B4galt1 rna, Pitpnm2 rna, 2410001C21Rik rna, Actc1 rna, Rasal1 rna, Rnf123 rna, TDPOZ1 rna, 1300001I01Rik rna, Xrcc6bp1 rna, Rer1 rna, Cyb5b rna, Pcnp rna, Stmn1 rna, Nup62 rna, Gna11 rna, Ncapd2 rna, Dpp7 rna, Vipas39 rna, Arfgap1 rna, Cd72 rna, Mll2 rna, Klhdc2 rna, Mll3 rna, Rmnd1 rna, 2810008D09Rik rna, Wdr77 rna, Slc35c2 rna, Tlk2 rna, Pdcd6 rna, Irf3 rna, Rgl2 rna, Rrnad1 rna, Clk1 rna, BC005624 rna, Zcchc17 rna, Fermt3 rna, Dync1li1 rna, Ing4 rna, Ace rna, Mettl22 rna, Tef rna, Dnaja3 rna, Pafah1b3 rna, Pdcd11 rna, Atp2a1 rna, Sall1 rna, Ctsa rna, Atg4d rna, Rbm6 rna, Slc25a12 rna, Psmb7 rna, Dctn2 rna, Ino80 rna, Chtop rna, Fbxl3 rna, Bmi1 rna, Csnk1d rna, Arl1 rna, Clcn4-2 rna, Tuba3a rna, Oxct1 rna, Trim25 rna, Tbc1d23 rna, Pnp rna, Mbtd1 rna, Trim11 rna, Akt3 rna, Kif1c rna, Prpsap1 rna, Smap2 rna, Larp1 rna, Olfr456 rna, Supt4h1 rna, Spata2 rna, Uhrf1bp1l rna, Sae1 rna). rna immunoprecipitation, B cell, spleen, PMID 23553835